Network: N-Glycan precursor biosynthesis, P-Dol to Glc-P-Dol
KEGG network element N00682, Homo sapiens
Type: Reference

Definition
UDP-Glc+P-Dol -- ALG5 -> Glc-P-Dol

Steps
Step 1: UDP-Glc+P-Dol (UDP-glucose+Dolichyl phosphate) is converted or moved to Glc-P-Dol (Dolichyl beta-D-glucosyl phosphate) by ALG5.

Metabolites
UDP-glucose (C00029)
Dolichyl phosphate (C00110)
Dolichyl beta-D-glucosyl phosphate (C01246)

Genes
ALG5; ALG5, dolichyl-phosphate beta-glucosyltransferase (GeneID 29880)

Network maps
N-Glycan biosynthesis (nt06015)

Pathways
N-Glycan biosynthesis (hsa00510)
